iPC815: Glyoxylate Metabolism
Organism: Yersinia pestis CO92
2 reactions and 1 gene.

reaction | equation | compartment | EC | gene rule | PMID
Glycolate dehydrogenase (NAD) | Glyoxylate + H+ + Nicotinamide adenine dinucleotide - reduced -> Glycolate + Nicotinamide adenine dinucleotide | cytosol | 1.1.1.79, 1.1.1.26, 1.1.1.29 | ghrB [YPO4078] | -
Glycolate dehydrogenase (NADP) | Glyoxylate + H+ + Nicotinamide adenine dinucleotide phosphate - reduced -> Glycolate + Nicotinamide adenine dinucleotide phosphate | cytosol | 1.1.1.79 | ghrB [YPO4078] | -